Pathway figure: P2Y receptor signalling could enhance cyst growth
Paper: P2 receptors in renal pathophysiology. Clare M. Turner, et al. Purinergic Signal. 2009 Dec;5(4):513-520. PMC2776141, F1

Caption: P2Y receptor signalling could enhance cyst growth. a Remodelling of the normal renal tubule (top left) into an enclosed cyst (top right) allows ATP to accumulate. Coupled with perhaps reduced nucleotidase activity and the large representation of P2 receptor subtypes likely to be present in these cyst-lining epithelial cells, an amplifying loop of autocrine signalling could occur that promotes osmotically driven fluid accumulation and cellular proliferation. b Exploded view of the apical cell membrane lining a hypothetical renal cyst. G-protein-coupled P2Y receptor activation triggers release of Ca2+ from the endoplasmic reticulum or production of cAMP via adenylyl cyclase (AC) and subsequent activation of calcium-sensitive chloride channels (CaCC) or CFTR, respectively. The facilitated transcellular transport of Cl− creates a solute gradient that promotes the osmotic flow of water into the cyst lumen. The increase in [Ca2+]i and cAMP can modulate the ERK pathway and consequently cellular proliferation
